Type: protein
Organism: Homo sapiens

Targets:
1. [this protein] up-regulates Synaptic_plasticity (phenotype) (indirect). PMID 27225731
2. [this protein] down-regulates the activity of STAT3 by dephosphorylation at Tyr705. PMID 19478061
3. [this protein] down-regulates STAT3 by dephosphorylation at Tyr705. PMID 19478061

Regulator: PTPRD
Identifier: P23468
Protein name: Receptor-type tyrosine-protein phosphatase delta